Complex: 6-phosphofructokinase, M4 homotetramer
Organism: Rattus norvegicus
Complex Portal accession: CPX-2050
Also called: Phosphofructokinase, muscle-type homotetramer; PFK-M4; 6-phosphofructokinase; phosphofructokinase; phosphohexokinase; 6PF-1-K; Pfk-1; PFK
Assembly: Homotetramer

Catalyzes the phosphorylation of fructose 6-phosphate to fructose 1,6-bisphosphate in the presence of MgATP, the first irreversible step for glycolysis. Predominant form in skeletal muscle.

Properties: Inhibited by ATP and citrate; activated by glucose 1,6 diphosphate.

Gene Ontology: 6-phosphofructokinase complex (GO:0005945); 6-phosphofructokinase activity (GO:0003872); glycolysis (GO:0006096)

Components:
Pfkm (ATP-dependent 6-phosphofructokinase, muscle type, UniProt P47858), 4 copies

EC: 2.7.1.11
Rhea reactions: RHEA:16109
Evidence: biological system reconstruction evidence based on orthology evidence used in manual assertion (ECO:0005544)
References: PMID 11949936